Protein: FHIT (fragile histidine triad diadenosine triphosphatase)
Species: Homo sapiens
Database: PhosphoSitePlus regulatory sites
Protein type: DNA replication; EC 3.6.1.29; Hydrolase; Motility/polarity/chemotaxis; Nucleotide Metabolism - purine; Tumor suppressor
UniProt: P49789

Modified sites with a known effect (1):
- Y114 phosphorylation: FHRNDSIyEELQKHD | function: protein degradation; intracellular localization; enzymatic activity, inhibited; activity, inhibited | process: cell cycle regulation; apoptosis, altered; apoptosis, induced; cell growth, altered | protein binding: HSP60 (induced); FDXR (induced) | note: localization to the mitochondria; Overepression of wt FHIT promotes apoptosis but not the Y113A or Y113F mutation. | PMID 15835917; 16407838; 17142325; 19004824
